MNXR113503: mycophenolic acid O-acyl-glucuronide-ester hydrolase

Reaction: D-glucuronate + H(+) + mycophenolate = mycophenolic acid O-acyl-beta-D-glucuronide + H2O
Mass and charge balanced.
Compounds:
- D-glucuronate (MNXM1105765; chebi:58720), C6H9O7, charge -1, SMILES O=C([O-])[C@H]1OC(O)[C@H](O)[C@@H](O)[C@@H]1O
- H(+) (MNXM1; mnx:PROTON), H, charge 1, SMILES [H+]
- mycophenolate (MNXM740028; chebi:62932), C17H19O6, charge -1, SMILES COC1=C(C/C=C(\C)CCC(=O)[O-])C(O)=C2C(=O)OCC2=C1C
- mycophenolic acid O-acyl-beta-D-glucuronide (MNXM19489; chebi:66982), C23H27O12, charge -1, SMILES COC1=C(C/C=C(\C)CCC(=O)O[C@@H]2O[C@H](C(=O)[O-])[C@@H](O)[C@H](O)[C@H]2O)C(O)=C2C(=O)OCC2=C1C
- H2O (WATER; mnx:WATER), H2O, charge 0, SMILES [H]O[H]
EC numbers: 3.1.1.93 (mycophenolic acid acyl-glucuronide esterase)

The same reaction in each source database:
- KEGG R10134 (mycophenolic acid O-acyl-glucuronide-ester hydrolase): Mycophenolic acid O-acyl-glucuronide + H2O <=> Mycophenolate + D-Glucuronate
- MetaCyc RXN-13605: mycophenolic acid O-acyl-glucuronide + H2O => mycophenolate + D-glucopyranuronate + H+
- Rhea 34179: mycophenolic acid O-acyl-beta-D-glucuronide + H2O = mycophenolate + D-glucuronate + H(+)
- ModelSEED rxn40028 (mycophenolic acid O-acyl-glucuronide-ester hydrolase): H2O + Mycophenolic acid O-acyl-glucuronide = H+ + Glucuronate + Mycophenolate
